Relations of Homo sapiens DYNLRB1 in PhosphoSitePlus, through Pathway Commons

DYNLRB1 has its phosphorylation controlled by PRKACA [PMID 23333499].